Candidate Homo sapiens genes, from OCR of the figure and alias matching: BAD, FADD, BID, BAX, XIAP

Caption: The mechanisms of the two main pathways of apoptosis. “→” represents promotion; “⟂” represents inhibition. (A) The intrinsic pathway of apoptosis is regulated by the BCL-2 family of proteins and can be initiated by various stimuli. For example, BH3-only proteins such as PUMA and NOXA are activated directly through transcriptional regulation by P53. These BH3-only proteins activate the pro-apoptotic proteins Bax or Bak, inhibiting the anti-apoptotic proteins like Bcl-2, BCL-XL, and MCL-1. The activation of Bax or Bak leads to the initiation of MOMP, which in turn activates the cascade, culminating in cell apoptosis. X-linked inhibitor of apoptosis (XIAP), a member of the Inhibitor of Apoptosis Protein (IAP) family that is often overexpressed in malignancies, functions to inhibit caspase activation and can be inactivated by SMAC. (B) The death receptor pathway is initiated by the activation of caspase-8, Fas, TNF, and TNF receptors, which recruit death domain proteins such as FADD and TRADD, as well as caspases, to form death-inducing signaling complexes (DISC). Other downstream molecules have been activated by DISC and lead to apoptosis.
Paper: Natural products targeting autophagy and apoptosis in NSCLC: a novel therapeutic strategy. Peiyi Qin, et al. Front Oncol. 2024;14:1379698. PMC11019012, F2
Pathway figure: Natural products targeting autophagy and apoptosis in NSCLC: a novel therapeutic strategy
